Organism: Homo sapiens
Source: miRTarBase
Content: experimentally tested microRNA to target interactions; genes are those of the organism named

Weak evidence from HITS-CLIP, PMID 19536157 (12):
- BACE2 (beta-secretase 2)
- ERO1A (endoplasmic reticulum oxidoreductase 1 alpha)
- NLRC5 (NLR family CARD domain containing 5)
- PDE1B (phosphodiesterase 1B)
- PEX11A (peroxisomal biogenesis factor 11 alpha)
- RANBP6 (RAN binding protein 6)
- RRM2 (ribonucleotide reductase regulatory subunit M2)
- SMIM14 (small integral membrane protein 14)
- SPN (sialophorin)
- VKORC1L1 (vitamin K epoxide reductase complex subunit 1L1)
- ZNF598 (zinc finger protein 598, E3 ubiquitin ligase)
- ZNF71 (zinc finger protein 71)

Weak evidence from HITS-CLIP, PMID 21572407 (2):
RRP7A ORAI2

Weak evidence from HITS-CLIP, PMID 23313552 (29):
- CIAO2A (cytosolic iron-sulfur assembly component 2A)
- ALG10B (ALG10 alpha-1,2-glucosyltransferase B)
- ZSWIM7 (zinc finger SWIM-type containing 7)
- ENPP1 (ectonucleotide pyrophosphatase/phosphodiesterase 1)
- OTUD3 (OTU deubiquitinase 3)
- UBE2D3 (ubiquitin conjugating enzyme E2 D3)
- ZCCHC8 (zinc finger CCHC-type containing 8)
- NSD1 (nuclear receptor binding SET domain protein 1)
- NQO2 (N-ribosyldihydronicotinamide:quinone dehydrogenase 2)
- WDR77 (WD repeat domain 77)
- C21orf58 (chromosome 21 open reading frame 58)
- TVP23C (trans-golgi network vesicle protein 23 homolog C)
- LRTOMT (leucine rich transmembrane and O-methyltransferase domain containing)
- CTSS (cathepsin S)
- RSRC1 (arginine and serine rich coiled-coil 1)
- AEN (apoptosis enhancing nuclease)
- ZSCAN22 (zinc finger and SCAN domain containing 22)
- ALG14 (ALG14 UDP-N-acetylglucosaminyltransferase subunit)
- DTWD2 (DTW motif tRNA-uridine aminocarboxypropyltransferase 2)
- LPP (LIM domain containing preferred translocation partner in lipoma)
- HNRNPA1 (heterogeneous nuclear ribonucleoprotein A1)
- SLC66A1 (solute carrier family 66 member 1)
- RNF24 (ring finger protein 24)
- ARSK (arylsulfatase family member K)
- CHRNB1 (cholinergic receptor nicotinic beta 1 subunit)
- ZNF552 (zinc finger protein 552)
- ALDH6A1 (aldehyde dehydrogenase 6 family member A1)
- HNRNPA1L2 (heterogeneous nuclear ribonucleoprotein A1 like 2)
- IHO1 (interactor of HORMAD1 1)

Weak evidence from HITS-CLIP, PMID 23824327 (22):
- AGTRAP (angiotensin II receptor associated protein)
- ARHGEF39 (Rho guanine nucleotide exchange factor 39)
- CTNNBL1 (catenin beta like 1)
- DNPEP (aspartyl aminopeptidase)
- FBXL16 (F-box and leucine rich repeat protein 16)
- FBXL2 (F-box and leucine rich repeat protein 2)
- FMC1-LUC7L2 (FMC1-LUC7L2 readthrough)
- GATA6 (GATA binding protein 6)
- IBA57 (iron-sulfur cluster assembly factor IBA57)
- LUC7L2 (LUC7 like 2, pre-mRNA splicing factor)
- MAGEB4 (MAGE family member B4)
- PACS2 (phosphofurin acidic cluster sorting protein 2)
- PDE4C (phosphodiesterase 4C)
- PIWIL1 (piwi like RNA-mediated gene silencing 1)
- POLQ (DNA polymerase theta)
- SERPINC1 (serpin family C member 1)
- TP53INP1 (tumor protein p53 inducible nuclear protein 1)
- TRMT10B (tRNA methyltransferase 10B)
- ZNF419 (zinc finger protein 419)
- ZNF429 (zinc finger protein 429)
- ZNF44 (zinc finger protein 44)
- ZNF610 (zinc finger protein 610)

Weak evidence from HITS-CLIP, PMID 27418678 (6):
CERS4, GARIN1A, LETMD1, MPI, OSTM1, STK4

Weak evidence from PAR-CLIP, PMID 20371350 (5):
BACH1, LPCAT3, P2RX3, RPLP0, UBE2N

Weak evidence from PAR-CLIP, PMID 21572407 (3):
- LRRC58 (leucine rich repeat containing 58)
- RNF2 (ring finger protein 2)
- CRAMP1 (cramped chromatin regulator 1)

Weak evidence from PAR-CLIP, PMID 22012620 (8):
- COL9A2 (collagen type IX alpha 2 chain)
- LDHD (lactate dehydrogenase D)
- LPGAT1 (lysophosphatidylglycerol acyltransferase 1)
- MECP2 (methyl-CpG binding protein 2)
- METTL8 (methyltransferase 8, tRNA N3-cytidine)
- NONO (non-POU domain containing octamer binding)
- SIX4 (SIX homeobox 4)
- ZNF468 (zinc finger protein 468)

Weak evidence from PAR-CLIP, PMID 23446348 (24):
PNPLA3, SPCS1, MRM3, LYRM7, ST13, GTF3C6, ALOX5AP, NOM1, ABHD15, DARS2, CASP10, NPR1, FMC1, MRPL17, RSL1D1, C15orf40, PHAX, DIPK2B, TRIM72, NPFFR1, VHLL, SSBP2, NRIP2, SLC35F6

Weak evidence from PAR-CLIP, PMID 23592263 (4):
AAR2 ADAR EFNA1 IGF2BP3

Weak evidence from PAR-CLIP, PMID 24398324 (1):
- SERPINH1 (serpin family H member 1)

Weak evidence from PAR-CLIP, PMID 26701625 (4):
- CAPN15 (calpain 15)
- RMND5A (required for meiotic nuclear division 5 homolog A)
- SH3BGRL3 (SH3 domain binding glutamate rich protein like 3)
- CENPO (centromere protein O)

Weak evidence from PAR-CLIP, PMID 27292025 (13):
CFAP298 DSC3 HIVEP3 IMP4 KIF18B NAA10 NANOG PLEKHG2 POLR1G PROSER3 SMIM17 ZNF324B ZNF878

microRNA: hsa-miR-4794
